2-epi-5-epi-valiolone 2-epimerase
KEGG reaction R11079

Equation:
2-epi-5-epi-Valiolone <=> 5-epi-Valiolone

Compounds:
* 2-epi-5-epi-Valiolone (C17691, C7H12O6)
* 5-epi-Valiolone (C17694, C7H12O6)

Substrate-product pairs:
* 2-epi-5-epi-Valiolone / 5-epi-Valiolone (RC01519)

Pathways:
* Acarbose and validamycin biosynthesis (map00525)
* Metabolic pathways (map01100)
* Biosynthesis of secondary metabolites (map01110)

Modules:
* Validamycin A biosynthesis, sedoheptulopyranose-7P => validamycin A (M00815)

Enzymes:
* 2-epi-5-epi-valiolone epimerase (EC 5.1.3.33)

Orthologs:
* 2-epi-5-epi-valiolone epimerase (cetB, valD, K20431)

Cross-references:
* RHEA: 45567
